Candidate Homo sapiens genes, from OCR of the figure and alias matching: MYC, FOS, CLK1, ID3, TUFT1, BAX, TSPO

Caption: Principal functions of the 18-kDa translocator protein (TSPO): initiation of programmed cell death, including apoptosis, as well as regulation of the cell’s nuclear gene expression. This figure presents an overview of the cellular pathways influenced by TSPO. TSPO favors neurosteroid synthesis by transporting cholesterol over the outer mitochondrial membrane to the inner mitochondrial membrane. Furthermore, it modulates ATP synthase activity, thus initiating reactive oxygen species (ROS) production, which can result in cardiolipin oxidation and opening of the mitochondrial permeability transition pore (mPTP). Opening of the mPTP allows for ATP and Ca2+ release, and depolarization of the mitochondrial membrane. This depolarization results in opening of the Bax/Bak channel, allowing for the passage of cytochrome c into the cytosol as an initiating step for the mitochondrial apoptosis cascade. The mitochondrial ROS generation and ATP and Ca2+ release are also considered part of the mitochondria-to-nucleus pathway of cell nuclear gene expression modulation, which includes the modulation of hundreds to thousands of genes (see also [,,,]).
Paper: Diagnostic and Therapeutic Potential of TSPO Studies Regarding Neurodegenerative Diseases, Psychiatric Disorders, Alcohol Use Disorders, Traumatic Brain Injury, and Stroke: An Update. Jasmina Dimitrova-Shumkovska, et al. Cells. 2020 Apr;9(4):870. PMC7226777, F1
Pathway figure: Principal functions of the 18-kDa translocator protein (TSPO): initiation of programmed cell death, including apoptosis, as well as regulation of the cell’s nuclear gene expression
